Selenocysteinyl-tRNA(Sec) biosynthesis in Francisella tularensis subsp. tularensis (strain SCHU S4 / Schu 4)

Class: Aminoacyl-tRNA biosynthesis

Sub-pathway: L-seryl-tRNA(Sec) from L-serine and tRNA(Sec)
Step 1 of 1: Serine--tRNA ligase, gene serS (FTT_1330), UniProt Q5NFB0, EC 6.1.1.11
  tRNA(Ser) + L-serine + ATP = L-seryl-tRNA(Ser) + AMP + diphosphate + H(+) [RHEA:12292]
  tRNA(Sec) + L-serine + ATP = L-seryl-tRNA(Sec) + AMP + diphosphate + H(+) [RHEA:42580]
  Location: Cytoplasm
  Function: Catalyzes the attachment of serine to tRNA(Ser). Is also able to aminoacylate tRNA(Sec) with serine, to form the misacylated tRNA L-seryl-tRNA(Sec), which will be further converted into selenocysteinyl-tRNA(Sec).
  Evidence for the pathway: by sequence model
